Text mining of the figure suggests these Homo sapiens genes: TP53, IGFBP3, BAX

Caption: Signaling pathway of propranolol inducing apoptosis in HemECs in vitro (Portable Pathway Builder 2.0; www.proteinlounge.com/PathwayBuilder.aspx).
Paper: Propranolol induces hemangioma endothelial cell apoptosis via a p53-BAX mediated pathway. Tian-Hua Yao, et al. Mol Med Rep. 2018 Jul;18(1):684-694. PMC6059697, F13
Pathway figure: Signaling pathway of propranolol inducing apoptosis in HemECs in vitro (Portable Pathway Builder 2.0; www.proteinlounge.com/PathwayBuilder.aspx)
